Organism: Bartonella tribocorum (strain DSM 28219 / CCUG 45778 / CIP 105476 / IBS 506)

Member: D-alanine--D-alanine ligase, gene ddl (BT_1588), UniProt A9IWA2, EC 6.3.2.4
  2 D-alanine + ATP = D-alanyl-D-alanine + ADP + phosphate + H(+) [RHEA:11224]
  Cofactors: Mg(2+), Mn(2+)
  Location: Cytoplasm
  Function: Cell wall formation.
  Evidence for the pathway: by sequence model
Member: Phospho-N-acetylmuramoyl-pentapeptide-transferase, gene mraY (BT_1594), UniProt A9IWA8, EC 2.7.8.13
  UDP-N-acetyl-alpha-D-muramoyl-L-alanyl-gamma-D-glutamyl-meso-2,6-diaminopimeloyl-D-alanyl-D-alanine + di-trans,octa-cis-undecaprenyl phosphate = di-trans,octa-cis-undecaprenyl diphospho-N-acetyl-alpha-D-muramoyl-L-alanyl-D-glutamyl-meso-2,6-diaminopimeloyl-D-alanyl-D-alanine + UMP [RHEA:28386]
  Cofactors: Mg(2+)
  Location: Cell inner membrane; Multi-pass membrane protein
  Evidence for the pathway: by sequence model
Member: UDP-N-acetylglucosamine 1-carboxyvinyltransferase, gene murA (BT_2096), UniProt A9IXV7, EC 2.5.1.7
  phosphoenolpyruvate + UDP-N-acetyl-alpha-D-glucosamine = UDP-N-acetyl-3-O-(1-carboxyvinyl)-alpha-D-glucosamine + phosphate [RHEA:18681]
  Location: Cytoplasm
  Evidence for the pathway: by sequence model
Member: UDP-N-acetylenolpyruvoylglucosamine reductase, gene murB (BT_1589), UniProt A9IWA3, EC 1.3.1.98
  UDP-N-acetyl-alpha-D-muramate + NADP(+) = UDP-N-acetyl-3-O-(1-carboxyvinyl)-alpha-D-glucosamine + NADPH + H(+) [RHEA:12248]
  Cofactors: FAD
  Location: Cytoplasm
  Function: Cell wall formation.
  Evidence for the pathway: by sequence model
Member: UDP-N-acetylmuramate--L-alanine ligase, gene murC (BT_1590), UniProt A9IWA4, EC 6.3.2.8
  UDP-N-acetyl-alpha-D-muramate + L-alanine + ATP = UDP-N-acetyl-alpha-D-muramoyl-L-alanine + ADP + phosphate + H(+) [RHEA:23372]
  Location: Cytoplasm
  Function: Cell wall formation.
  Evidence for the pathway: by sequence model
Member: UDP-N-acetylglucosamine--N-acetylmuramyl-(pentapeptide) pyrophosphoryl-undecaprenol N-acetylglucosamine transferase, gene murG (BT_1591), UniProt A9IWA5, EC 2.4.1.227
  di-trans,octa-cis-undecaprenyl diphospho-N-acetyl-alpha-D-muramoyl-L-alanyl-D-glutamyl-meso-2,6-diaminopimeloyl-D-alanyl-D-alanine + UDP-N-acetyl-alpha-D-glucosamine = di-trans,octa-cis-undecaprenyl diphospho-[N-acetyl-alpha-D-glucosaminyl-(1->4)]-N-acetyl-alpha-D-muramoyl-L-alanyl-D-glutamyl-meso-2,6-diaminopimeloyl-D-alanyl-D-alanine + UDP + H(+) [RHEA:31227]
  Location: Cell inner membrane; Peripheral membrane protein; Cytoplasmic side
  Evidence for the pathway: by sequence model
Member: Glutamate racemase, gene murI (BT_1157), UniProt A9IU96, EC 5.1.1.3
  L-glutamate = D-glutamate [RHEA:12813]
  Evidence for the pathway: by sequence model

Pathway: peptidoglycan biosynthesis (cell wall biogenesis) in Bartonella tribocorum (strain DSM 28219 / CCUG 45778 / CIP 105476 / IBS 506).
